Curated chemical-gene interactions, Comparative Toxicogenomics Database
Organism: Bos taurus

Interactions in context:
- Chloroquine inhibits the reaction [POMC protein modified form results in increased chemical synthesis of the compound] (PMID 2993719)
- Cycloheximide inhibits the reaction [POMC protein modified form results in increased chemical synthesis of the compound] (PMID 2993719)
- Dichlorvos inhibits the reaction [POMC protein modified form results in increased chemical synthesis of the compound] (PMID 2993719)
- W 7 inhibits the reaction [POMC protein modified form results in increased chemical synthesis of the compound] (PMID 2993719)

Compound: Adrenal Cortex Hormones (MeSH D000305)
